Organism: Geobacter metallireducens (strain ATCC 53774 / DSM 7210 / GS-15)

Member: tRNA (guanine-N(7)-)-methyltransferase, gene trmB (Gmet_3034), UniProt Q39R75, EC 2.1.1.33
  guanosine(46) in tRNA + S-adenosyl-L-methionine = N(7)-methylguanosine(46) in tRNA + S-adenosyl-L-homocysteine [RHEA:42708]
  Function: Catalyzes the formation of N(7)-methylguanine at position 46 (m7G46) in tRNA.
  Evidence for the pathway: by sequence model

Pathway: N(7)-methylguanine-tRNA biosynthesis (trna modification) in Geobacter metallireducens (strain ATCC 53774 / DSM 7210 / GS-15).
